Bacilysin biosynthesis: steps and enzymes across species

Class: Antibiotic biosynthesis. Curated in 3 organisms.

Members:
- Prephenate decarboxylase (EC 4.1.1.100), 3 proteins: prephenate + H(+) = 3-[(4R)-4-hydroxycyclohexa-1,5-dien-1-yl]-2-oxopropanoate + CO2
- H2HPP isomerase (EC 5.3.3.19), 3 proteins: 3-[(4R)-4-hydroxycyclohexa-1,5-dien-1-yl]-2-oxopropanoate = 3-[(1E,4R)-4-hydroxycyclohex-2-en-1-ylidene]pyruvate
- Dihydroanticapsin 7-dehydrogenase (EC 1.1.1.385), 3 proteins: L-dihydroanticapsin + NAD(+) = L-anticapsin + NADH + H(+)
- Alanine--anticapsin ligase (EC 6.3.2.49), 3 proteins: L-anticapsin + L-alanine + ATP = bacilysin + ADP + phosphate + H(+)
- Transaminase BacF (EC 2.6.1.-), 1 protein
- NADPH-dependent reductase BacG (EC 1.3.1.-), 1 protein
